Complex: Fgfr1-Kal1 complex
Organism: Rattus norvegicus
Source: CORUM 5.0

Subunits:
Anos1
Fgfr1